Resistance-Nodulation-Cell Division (RND) multidrug efflux membrane fusion protein MexV probable RND efflux membrane fusion protein precursor (mexV, PA4374)

Organism: Pseudomonas aeruginosa PAO1
Location: Cytoplasmic Membrane
General function: transmembrane transport, ion transport
Specific function: drug transmembrane transporter activity

Gene Ontology:
Component: membrane
Function: drug transmembrane transporter activity
Process: transmembrane transport; ion transport